Reaction: succinyl-CoA + phenylsuccinate = 2-phenylsuccinyl-CoA + succinate
Mass and charge balanced.

The same reaction in each source database:
- KEGG: Phenylsuccinate + Succinyl-CoA <=> 2-Phenylsuccinyl-CoA + Succinate
- MetaCyc: succinyl-CoA + phenylsuccinate => 2-phenylsuccinyl-CoA + succinate
- Rhea: phenylsuccinate + succinyl-CoA = 2-phenylsuccinyl-CoA + succinate

Names: succinyl-CoA:2-phenylsuccinate CoA-transferase; phenylsuccinyl-CoA transferase
EC numbers: 2.8.3.28 (phenylsuccinyl-CoA transferase)
Source identifiers: KEGG R12981, MetaCyc RXN-22823, Rhea 69735
MetaNetX MNXR201319
